Organism: Homo sapiens
Source: Lambert2018, tfcat annot

Members (7):
- EGR3, FOXD2, GRHL3, NEUROG1, NKX2-3, ZHX1, ZNF274

Category: DNA-Binding: sequence-specific;TF Gene Candidate;Transactivation